MNXR129799: licheninase

Reaction: 3-O-beta-Cellotriosyl-beta-D-glucoside + 4-methylumbelliferone = 4-Methylumbelliferyl-3-O-beta-cellotriosyl-beta-D-glucoside + H2O
Not balanced or not checked.
Compounds:
- 3-O-beta-Cellotriosyl-beta-D-glucoside (MNXM166222; sabiorkM:25460)
- 4-methylumbelliferone (MNXM3866; chebi:17224), C10H8O3, charge 0, SMILES CC1=CC(=O)OC2=C1C=CC(O)=C2
- 4-Methylumbelliferyl-3-O-beta-cellotriosyl-beta-D-glucoside (MNXM166432; sabiorkM:25437)
- H2O (WATER; mnx:WATER), H2O, charge 0, SMILES [H]O[H]
EC numbers: 3.2.1.73 (licheninase)

The same reaction in each source database:
- SABIO-RK 10525: H2O + 4-Methylumbelliferyl-3-O-beta-cellotriosyl-beta-D-glucoside = 4-Methylumbelliferone + 3-O-beta-Cellotriosyl-beta-D-glucoside
